Type: synthetic organic

Targets:
- Kv7.2 [KCNQ2] (activator; pEC50 5.5; human; PMID 12852750, 16904708)
- Kv7.4 [KCNQ4] (activator, non-selective; pIC50 5.0; human; PMID 16904708)
- Kv7.5 [KCNQ5] (activator; human; PMID 16904708)

Ligand: (S)-N-[1-(3-morpholin-4-yl-phenyl)-ethyl]-3-phenyl-acrylamide